Reaction: 4 hexadecanoate + 131 (9Z)-hexadecenoate + 54 (9Z)-octadecenoate + 2 hexacosanoate + 6 octadecanoate + 3 tetradecanoate + 2 zymosterol = 2 Zymosterol ester (yeast specific) + 200 H2O
Not balanced or not checked.
Compounds:
- hexadecanoate (MNXM108; chebi:7896), C16H31O2, charge -1, SMILES CCCCCCCCCCCCCCCC(=O)[O-]
- (9Z)-hexadecenoate (MNXM1107900; chebi:32372), C16H29O2, charge -1, SMILES CCCCCC/C=C\CCCCCCCC(=O)[O-]
- (9Z)-octadecenoate (MNXM1364393; chebi:30823), C18H33O2, charge -1, SMILES CCCCCCCC/C=C\CCCCCCCC(=O)[O-]
- hexacosanoate (MNXM1833; chebi:31013), C26H51O2, charge -1, SMILES CCCCCCCCCCCCCCCCCCCCCCCCCC(=O)[O-]
- octadecanoate (MNXM236; chebi:25629), C18H35O2, charge -1, SMILES CCCCCCCCCCCCCCCCCC(=O)[O-]
- tetradecanoate (MNXM314; chebi:30807), C14H27O2, charge -1, SMILES CCCCCCCCCCCCCC(=O)[O-]
- zymosterol (MNXM738369; chebi:18252), C27H44O, charge 0, SMILES CC(C)=CCC[C@@H](C)[C@H]1CC[C@H]2C3=C(CC[C@]12C)[C@@]1(C)CC[C@H](O)C[C@@H]1CC3
- Zymosterol ester (yeast specific) (MNXM147334; biggM:zymstest_SC)
- H2O (WATER; mnx:WATER), H2O, charge 0, SMILES [H]O[H]

The same reaction in each source database:
- BiGG: H+ + 0.02 Hexadecanoate (n-C16:0) + 0.655 Hexadecenoate (n-C16:1) + 0.03 Octadecanoate (n-C18:0) + 0.27 Octadecenoate (n-C18:1) + 0.015 Tetradecanoate (n-C14:0) + 0.01 Hexacosanoate  n C260  C26H51O2 + 0.01 Zymosterol C27H44O = H2O H2O + 0.01 Zymosterol ester  yeast specific C1694H2993O101

Names: Zymosterol ester hydrolase (yeast specific); Zymosterol ester hydrolase yeast specific extracellular

Source identifiers: BiGG ZYMSTESTH_SC, BiGG ZYMSTESTH_SCe
MetaNetX MNXR143443
